Organism: Homo sapiens
Source: CollecTRI2
Regulator class: candidate transcription cofactor
Content: signed links from curated resources and from text mining of abstracts (ExTRI2); counts in brackets are statements of an increase or a decrease

Repressed targets (1):
- MYH7 (myosin heavy chain 7): ExTRI2; PMID 35281804

Regulator: METTL8 (methyltransferase 8, tRNA N3-cytidine)
